Relations between molecules in a Homo sapiens pathway from PathBank.
The pairs below are inferred automatically from reactions and complexes. Any citations are for those, not for the pair itself.

- ACO1 catalyses a step that precedes the step catalysed by IDH1 [PMID 1946430, 2172968, 8041788, 8087205, 9866202, 10419470 and 8 more]; IDH2 [PMID 11969, 2172968, 8087205, 8187868, 9866202, 12234803 and 1 more]; IDH3A, IDH3B, IDH3G.
- ACO2 catalyses a step that precedes the step catalysed by ACO1; IDH1 [PMID 8087205, 9630632, 9866202, 15173171, 16489927]; IDH2 [PMID 11969, 1052766, 1946331, 8087205, 8187868, 9630632 and 13 more]; IDH3A, IDH3B, IDH3G [PMID 1052766, 1946331, 4336621, 10419470, 10601238, 14555658 and 8 more].
- CS catalyses a step that precedes the step catalysed by ACO1 [PMID 106132, 1946430]; ACO2 [PMID 106132, 1052766, 1946331, 6824331, 9630632, 9792662 and 10 more]; DHTKD1 [PMID 2188967, 6824331, 9727038, 9792662, 9809442, 11752427 and 4 more]; DLAT [PMID 3174635, 6824331, 9045657, 9792662, 9809442, 16049940 and 3 more]; DLD [PMID 106132, 1429740, 1542694, 2188967, 2914958, 3174635 and 24 more]; DLST [PMID 106132, 1542694, 2188967, 6824331, 8076640, 9727038 and 12 more]; PDHA1, PDHB [PMID 3174635, 6824331, 9045657, 9792662, 9809442, 9933076 and 7 more]; SUCLG1, SUCLG2 [PMID 9765291, 9933076, 13783048, 16006620].
- DHTKD1 catalyses a step that precedes the step catalysed by SUCLG1, SUCLG2.
- DLAT catalyses a step that precedes the step catalysed by CS [PMID 3174635, 6824331, 9045657, 9792662, 9809442, 16049940 and 3 more].
- DLD catalyses a step that precedes the step catalysed by CS [PMID 3174635, 6824331, 9045657, 9792662, 9809442, 9933076 and 7 more]; SUCLG1 [PMID 1542694, 8076640, 9765290, 9765291, 10727444, 11477096 and 8 more]; SUCLG2 [PMID 1542694, 8076640, 9765290, 9765291, 10727444, 11477096 and 7 more].
- DLST catalyses a step that precedes the step catalysed by SUCLG1 [PMID 1542694, 8076640, 9765290, 9765291, 10727444, 11477096 and 8 more]; SUCLG2 [PMID 1542694, 8076640, 9765290, 9765291, 10727444, 11477096 and 7 more].
- FH catalyses a step that precedes the step catalysed by MDH1 [PMID 409634, 6625603, 9933076, 15565635]; SDHA, SDHB, SDHC, SDHD [PMID 6945861, 16774737, 17111171, 17111172].
- IDH1 catalyses a step that precedes the step catalysed by ACO2 [PMID 8087205, 9866202, 16489927]; IDH2 [PMID 8187868, 9866202, 10521434, 12234803, 16489927].
- IDH2 catalyses a step that precedes the step catalysed by ACO1 [PMID 8087205, 8187868, 9866202, 12234803, 16489927]; ACO2 [PMID 8087205, 8187868, 9866202, 10419470, 12234803, 16489927 and 2 more].
- Each of IDH3A, IDH3B, IDH3G catalyses a step that precedes the step catalysed by DHTKD1; DLD, DLST [PMID 1542694, 4336621, 10601238, 11477096, 14555658, 16737955 and 8 more].
- MDH1 catalyses a step that precedes the step catalysed by CS; FH [PMID 9933076, 15565635].
- MPC1 catalyses a step that precedes the step catalysed by DLAT, DLD, PDHA1, PDHB [PMID 4822737, 11945601, 12651851, 21908116, 22628558, 25748677 and 5 more]; PC [PMID 4822737, 4826475, 9585002, 9597748, 10229653, 11945601 and 14 more].
- PC catalyses a step that precedes the step catalysed by CS [PMID 106132, 4826475, 6548474, 6824331, 9585002, 9597748 and 13 more]; MDH1.
- Each of PDHA1, PDHB catalyses a step that precedes the step catalysed by CS [PMID 3174635, 6824331, 9045657, 9792662, 9809442, 9933076 and 7 more].
- Each of SDHA, SDHB, SDHC, SDHD catalyses a step that precedes the step catalysed by FH [PMID 6945861, 8200987, 8682198, 14249115, 14946179, 15652751 and 15 more]; SLC25A10 [PMID 3587497, 4441366, 6945861, 14598172]; SUCLG1, SUCLG2 [PMID 6945861, 9765291].
- SUCLG1 catalyses a step that precedes the step catalysed by DHTKD1 [PMID 2188967, 9727038, 9765290, 9765291, 10727444, 11752427 and 6 more]; DLAT [PMID 3174635, 9045657, 9765290, 9765291, 10727444, 13181903 and 5 more]; DLD [PMID 1429740, 1542694, 2188967, 2914958, 3174635, 7918575 and 23 more]; DLST [PMID 1542694, 2188967, 8076640, 9727038, 9765290, 9765291 and 13 more]; PDHA1, PDHB [PMID 3174635, 9045657, 9765290, 9765291, 10727444, 12372595 and 8 more]; SDHA, SDHB, SDHC, SDHD [PMID 6945861, 8682198, 9765290, 9765291, 10727444, 13181903 and 17 more].
- SUCLG2 catalyses a step that precedes the step catalysed by DHTKD1 [PMID 2188967, 9727038, 9765290, 9765291, 10727444, 11752427 and 5 more]; DLAT [PMID 3174635, 9045657, 9765290, 9765291, 10727444, 13181903 and 4 more]; DLD [PMID 1429740, 1542694, 2188967, 2914958, 3174635, 7918575 and 22 more]; DLST [PMID 1542694, 2188967, 8076640, 9727038, 9765290, 9765291 and 12 more]; PDHA1, PDHB [PMID 3174635, 9045657, 9765290, 9765291, 10727444, 12372595 and 7 more]; SDHA, SDHB, SDHC, SDHD [PMID 6945861, 8682198, 9765290, 9765291, 10727444, 13181903 and 16 more].
- QH2 is consumed under control of SDHA, SDHB, SDHC, SDHD.
- Coenzyme A is consumed under control of DHTKD1, DLAT, DLD, DLST, PDHA1, PDHB, SUCLG1, SUCLG2.
- acetyl-CoA is consumed under control of CS.
- Each of hydron, NAD(+), NADH is consumed under control of MDH1.
- succinyl-CoA is consumed under control of SUCLG1, SUCLG2.
- ATP is consumed under control of PC.
- succinic acid is consumed under control of SDHA, SDHB, SDHC, SDHD, SUCLG1, SUCLG2.
- FAD is consumed under control of SDHA, SDHB, SDHC, SDHD [PMID 6945861].
- L-proline is consumed under control of EGLN1, EGLN2, EGLN3, P4HA3.
- hydrogencarbonate is consumed under control of PC [PMID 4826475, 6548474, 9585002, 9597748, 10229653, 12437512 and 4 more].
- fumaric acid is consumed under control of FH, SDHA, SDHB, SDHC, SDHD.
- oxaloacetic acid is consumed under control of CS, MDH1.
- citric acid is consumed under control of ACO1 [PMID 1946430, 8041788, 16407072, 25550467]; ACO2.
- (S)-malic acid is consumed under control of FH, MDH1.
- isocitric acid is consumed under control of ACO2, IDH1, IDH2, IDH3A, IDH3B, IDH3G.
- 2-oxoglutaric acid is consumed under control of DHTKD1, DLD, DLST, EGLN1, EGLN2, EGLN3, IDH1, P4HA3.
- cis-aconitic acid is consumed under control of ACO2.
- pyruvic acid is consumed under control of DLAT, DLD, PC, PDHA1, PDHB.
- coenzyme Q10 is consumed under control of SDHA, SDHB, SDHC, SDHD [PMID 8682198, 14249115, 14946179, 15652751, 15987702, 16143825 and 7 more].
- QH2 is used to produce FAD, coenzyme Q10, succinic acid.
- Coenzyme A is used to produce acetyl-CoA, succinyl-CoA.
- acetyl-CoA is used to produce Coenzyme A, citric acid.
- Each of hydron, NADH is used to produce (S)-malic acid, NAD(+).
- succinyl-CoA is used to produce Coenzyme A, succinic acid.
- Each of ATP, hydrogencarbonate is used to produce ADP, oxaloacetic acid, phosphate(3-).
- succinic acid is used to produce QH2, fumaric acid, succinyl-CoA.
- NAD(+) is used to produce NADH, hydron, oxaloacetic acid.
- Each of FAD, coenzyme Q10 is used to produce QH2, fumaric acid.
- L-proline is used to produce succinic acid; trans-4-hydroxy-L-proline [PMID 2543975, 3034602, 12714038].
- fumaric acid is used to produce (S)-malic acid, FAD, coenzyme Q10, succinic acid.
- oxaloacetic acid is used to produce (S)-malic acid, Coenzyme A, NAD(+), citric acid.
- citric acid is used to produce cis-aconitic acid, isocitric acid.
- (S)-malic acid is used to produce NADH, fumaric acid, hydron, oxaloacetic acid.
- isocitric acid is used to produce 2-oxoglutaric acid, cis-aconitic acid.
- 2-oxoglutaric acid is used to produce 2-hydroxyglutaric acid, isocitric acid, succinic acid, succinyl-CoA, trans-4-hydroxy-L-proline.
- cis-aconitic acid is used to produce citric acid, isocitric acid.
- pyruvic acid is used to produce ADP, acetyl-CoA, oxaloacetic acid, phosphate(3-).
- ACO1 controls production of isocitric acid.
- ACO2 controls production of cis-aconitic acid, citric acid, isocitric acid.
- CS controls production of Coenzyme A, citric acid.
- Each of DHTKD1, DLST controls production of succinyl-CoA.
- Each of DLAT, PDHA1, PDHB controls production of acetyl-CoA.
- DLD controls production of acetyl-CoA, succinyl-CoA.
- Each of EGLN1, EGLN2, EGLN3, P4HA3 controls production of succinic acid, trans-4-hydroxy-L-proline.
- FH controls production of (S)-malic acid, fumaric acid.
- IDH1 controls production of 2-oxoglutaric acid, isocitric acid.
- Each of IDH2, IDH3A, IDH3B, IDH3G controls production of 2-oxoglutaric acid.
- MDH1 controls production of (S)-malic acid, NAD(+), NADH, hydron, oxaloacetic acid.
- PC controls production of ADP, oxaloacetic acid, phosphate(3-).
- Each of SDHA, SDHB, SDHC, SDHD controls production of QH2, coenzyme Q10, fumaric acid, succinic acid; FAD [PMID 6945861].
- Each of SUCLG1, SUCLG2 controls production of Coenzyme A, succinic acid, succinyl-CoA.
- QH2 reacts with fumaric acid.
- Coenzyme A reacts with 2-oxoglutaric acid, pyruvic acid, succinic acid.
- Each of acetyl-CoA, NADH reacts with oxaloacetic acid.
- hydron reacts with NADH, oxaloacetic acid.
- succinyl-CoA reacts with phosphate(3-).
- ATP reacts with hydrogencarbonate, pyruvic acid.
- succinic acid reacts with FAD, coenzyme Q10.
- NAD(+) reacts with (S)-malic acid.
- FAD reacts with coenzyme Q10.
- L-proline reacts with 2-oxoglutaric acid.
- hydrogencarbonate reacts with pyruvic acid.
- MPC1 controls transport of the chemical pyruvic acid.
- SLC25A10 controls transport of the chemical succinic acid.
- Found in complexes with one another: DLAT, DLD, PDHA1, PDHB [PMID 11752427, 11795479, 14681455, 16436377, 19081061, 19240034 and 2 more].
- Found in complexes with one another: DHTKD1, DLD, DLST [PMID 29211711].
- Found in complexes with one another: SDHA, SDHB, SDHC, SDHD [PMID 11803021, 14681455, 30030361].
- Found in complexes with one another: EGLN1, EGLN2, EGLN3.
- Found in complexes with one another: IDH3A, IDH3B, IDH3G [PMID 14555658, 14681455, 28098230, 28139779].
- Found in complexes with one another: SUCLG1, SUCLG2 [PMID 14681455, 15234968, 32627745].

Genes (29): ACO1, ACO2, CS, DHTKD1, DLAT, DLD, DLST, EGLN1, EGLN2, EGLN3, FH, IDH1, IDH2, IDH3A, IDH3B, IDH3G, MDH1, MPC1, P4HA3, PC, PDHA1, PDHB, SDHA, SDHB, SDHC, SDHD, SLC25A10, SUCLG1, SUCLG2
Small molecules (25): (S)-malic acid; 2-hydroxyglutaric acid; 2-oxoglutaric acid; ADP; ATP; Coenzyme A; FAD; L-proline; NAD(+); NADH; QH2; acetyl-CoA; cis-aconitic acid; citric acid; coenzyme Q10; fumaric acid; hydrogencarbonate; hydron; isocitric acid; oxaloacetic acid; phosphate(3-); pyruvic acid; succinic acid; succinyl-CoA; trans-4-hydroxy-L-proline

Pathway: The Oncogenic Action of Succinate